Signalling family: PRLH signalling
Organism: Mus musculus
Source: CellChatDB v2

Ligand -> receptor pairs (+ joins subunits):
1. Prlh -> Prlhr (secreted signaling; KEGG: mmu04080)

Ligand-side genes: Prlh
Receptor genes: Prlhr (Prolactin-releasing peptide receptor)